Organism: Arabidopsis thaliana

Ligands in cell-cell communication lists:
1. AT3G22060: listed by PlantPhoneDB; from IntAct
2. CLE26 (CLAVATA3/ESR (CLE)-related protein 26): listed by PlantPhoneDB; from IntAct; from BIOGRID
3. CLE3 (CLAVATA3/ESR (CLE)-related protein 3): listed by PlantPhoneDB; from IntAct; from BIOGRID

Receptor: IQD6
Protein name: Protein IQ-DOMAIN 6